Acetaldehyde
Danio rerio, Comparative Toxicogenomics Database, MeSH D000079

Acetaldehyde results in decreased activity of protein:
- ache (PMID 17888594)
